Pathway figure: An Integrated Analysis Reveals Geniposide Extracted From Gardenia jasminoides J.Ellis Regulates Calcium Signaling Pathway Essential for Influenza A Virus Replication
Paper: An Integrated Analysis Reveals Geniposide Extracted From Gardenia jasminoides J.Ellis Regulates Calcium Signaling Pathway Essential for Influenza A Virus Replication. Lirun Zhou, et al. Front Pharmacol. 2021;12:755796. PMC8640456, F3
Automatic matches of the figure's words to Homo sapiens gene names (unchecked): CAV2, CAV3, BCR, HRC, PLN, MCU

Caption: Overview of the Calcium signaling pathway. The red stars in the figure are the molecules in the module that hit the signaling pathway.
